Diagram depicting the 2 branches of the fat remodeling program controlled by neuronal activation of Hsf-1
Neuronal HSF-1 coordinates the propagation of fat desaturation across tissues to enable adaptation to high temperatures in C. elegans. Laetitia Chauve, et al. PLoS Biol. 2021 Nov;19(11):e3001431. PMC8585009, F5

This diagram shows the image of an animal that has the “thermostat” turned on by hsf-1neuro (in both branches) or by growing animals at 25°C (only in the acid lipase branch). Fat desaturase branch: TAX-2/4–expressing neurons are sufficient but not necessary to control fat-6/7 expression in the gut. The neurohormonal TGF-β/BMP signal is down-regulated in the VNC neurons. In this model, the correct dose of BMP is key for Fat-6/7 expression in the gut and requires additional and redundant signals for fat-6/7 expression. Acid-lipase branch: HSF-1 is both necessary and sufficient to control this pathway. The HSF-1 thermostat works independently of TGF-β/BMP signaling pathway. The HSR is not required within TAX-2/4–expressing neurons, but presumably in other neurons that are in close proximity to them. Both the neurohormonal signals and TFs required for this pathway remain unknown. Both pathways are required for fat remodeling and survival at warmer temperatures. BMP, bone morphogenetic protein; HSF-1, heat shock factor 1; hsf-1neuro, neuronal overexpression of hsf-1; HSR, heat shock response; TF, transcription factor; VNC, ventral nerve cord.

Candidate Caenorhabditis elegans genes, from OCR of the figure and alias matching: tax-2, tax-4, hsf-1, dbl-1, lipl-1, lipl-3, fat-7
Candidate Homo sapiens genes, from OCR of the figure and alias matching: AHSP, HSR, TF
